Lipopolysaccharide assembly protein B (lapB, b1280, UniProt P0AB58)

Organism: Escherichia coli K-12 MG1655
General function: regulation of lipid biosynthetic process
Specific function: Modulates cellular lipopolysaccharide (LPS) levels by regulating LpxC, which is involved in lipid A biosynthesis. May act by modulating the proteolytic activity of FtsH towards LpxC. May also coordinate assembly of proteins involved in LPS synthesis at the plasma membrane.

Gene Ontology
Function: integral component of plasma membrane; intrinsic component of the cytoplasmic side of the plasma membrane; iron ion binding; lipopolysaccharide metabolic process; metal ion binding; regulation of lipid biosynthetic process